Chitin degradation in Escherichia coli O8 (strain IAI1)

Class: Glycan degradation

Member: Chitooligosaccharide deacetylase, gene chbG (ECIAI1_1793), UniProt B7M1E5, EC 3.5.1.105
  N,N'-diacetylchitobiose + H2O = N-acetyl-beta-D-glucosaminyl-(1->4)-D-glucosamine + acetate [RHEA:27469]
  diacetylchitobiose-6'-phosphate + H2O = N'-monoacetylchitobiose-6'-phosphate + acetate [RHEA:35083]
  Cofactors: Mg(2+)
  Location: Cytoplasm
  Function: Involved in the degradation of chitin. ChbG is essential for growth on the acetylated chitooligosaccharides chitobiose and chitotriose but is dispensable for growth on cellobiose and chitosan dimer, the deacetylated form of chitobiose. Deacetylation of chitobiose-6-P and chitotriose-6-P is necessary for both the activation of the chb promoter by the regulatory protein ChbR and the hydrolysis of phosphorylated beta-glucosides by the phospho-beta-glucosidase ChbF. Catalyzes the removal of only one acetyl group from chitobiose-6-P to yield monoacetylchitobiose-6-P, the inducer of ChbR and the substrate of ChbF.
  Evidence for the pathway: by sequence model
